zinc protoporphyrin
Mus musculus, Comparative Toxicogenomics Database, MeSH C017803

Zinc protoporphyrin results in decreased activity of protein:
- Hmox1 (PMID 16462769)
- Hmox2 (PMID 21448202)

Zinc protoporphyrin results in increased phosphorylation of protein:
- Mapk1, Mapk3 (PMID 19376148)

Zinc protoporphyrin results in increased expression of mRNA:
- Hmox1 (PMID 21690482)

Zinc protoporphyrin results in increased expression of protein:
- Hmox1 (PMID 14649057)

Interactions in context:
- zinc protoporphyrin inhibits the reaction [ADIPOQ protein inhibits the reaction [Lipopolysaccharides results in increased expression of CXCL10 mRNA]] (PMID 20861358)
- zinc protoporphyrin inhibits the reaction [ADIPOQ protein inhibits the reaction [Lipopolysaccharides results in increased expression of IFNB1 mRNA]] (PMID 20861358)
- ALB protein inhibits the reaction [zinc protoporphyrin inhibits the reaction [Lipopolysaccharides results in increased expression of NOS2 protein]] (PMID 19376148)
- ALB protein inhibits the reaction [zinc protoporphyrin inhibits the reaction [lipoteichoic acid results in increased expression of NOS2 protein]] (PMID 19376148)
- ALB protein inhibits the reaction [zinc protoporphyrin inhibits the reaction [Peptidoglycan results in increased expression of NOS2 protein]] (PMID 19376148)
- ALB protein inhibits the reaction [zinc protoporphyrin results in increased expression of HMOX1 protein] (PMID 19376148)
- zinc protoporphyrin inhibits the reaction [2-(3-benzoyl)-4-hydroxy-1,1-dioxo-2H-1,2-benzothiazine-2-yl-1-phenylethanone inhibits the reaction [Lipopolysaccharides results in increased expression of BAX protein]] (PMID 27523796)
- zinc protoporphyrin inhibits the reaction [Resveratrol inhibits the reaction [Doxorubicin results in increased expression of BAX protein]] (PMID 22763982)
- zinc protoporphyrin inhibits the reaction [2-(3-benzoyl)-4-hydroxy-1,1-dioxo-2H-1,2-benzothiazine-2-yl-1-phenylethanone inhibits the reaction [Lipopolysaccharides results in decreased expression of BCL2 protein]] (PMID 27523796)
- zinc protoporphyrin inhibits the reaction [Resveratrol inhibits the reaction [Doxorubicin results in decreased expression of BCL2 protein]] (PMID 22763982)
- zinc protoporphyrin inhibits the reaction [[Glucose deficiency co-treated with Simvastatin] results in increased cleavage of CASP3 protein] (PMID 17928392)
- zinc protoporphyrin inhibits the reaction [Resveratrol inhibits the reaction [Doxorubicin results in increased activity of CASP3 protein]] (PMID 22763982)
- zinc protoporphyrin inhibits the reaction [sesamol inhibits the reaction [Lipopolysaccharides results in increased activity of CASP3 protein]] (PMID 30261164)
- zinc protoporphyrin promotes the reaction [T-2 Toxin results in increased activity of CASP3 protein] (PMID 29432840)
- zinc protoporphyrin inhibits the reaction [sesamol inhibits the reaction [Lipopolysaccharides results in increased activity of CASP9 protein]] (PMID 30261164)
- zinc protoporphyrin promotes the reaction [T-2 Toxin results in increased activity of CASP9 protein] (PMID 29432840)
- zinc protoporphyrin inhibits the reaction [8-oxoberberine inhibits the reaction [[Lipopolysaccharides co-treated with Galactosamine] results in decreased expression of CAT protein]] (PMID 35691465)
- zinc protoporphyrin inhibits the reaction [8-oxoberberine inhibits the reaction [[Lipopolysaccharides co-treated with Galactosamine] results in increased expression of CCL2 protein]] (PMID 35691465)
- zinc protoporphyrin inhibits the reaction [Lipopolysaccharides results in increased expression of CCR7 mRNA] (PMID 33049506)
- zinc protoporphyrin inhibits the reaction [Lipopolysaccharides results in increased expression of CD40 mRNA] (PMID 33049506)
- zinc protoporphyrin inhibits the reaction [Lipopolysaccharides results in increased expression of CD80 mRNA] (PMID 33049506)
- zinc protoporphyrin inhibits the reaction [Lipopolysaccharides results in increased expression of CD83 mRNA] (PMID 33049506)
- zinc protoporphyrin inhibits the reaction [Lipopolysaccharides results in increased expression of CD86 mRNA] (PMID 33049506)
- [zinc protoporphyrin co-treated with Hemin] results in increased expression of CYP2A5 mRNA (PMID 22859313)
- zinc protoporphyrin inhibits the reaction [sesamol inhibits the reaction [Lipopolysaccharides results in increased expression of HMGB1 protein]] (PMID 30261164)
- [zinc protoporphyrin co-treated with Hemin] results in increased expression of HMOX1 mRNA (PMID 22859313)
- zinc protoporphyrin inhibits the reaction [8-oxoberberine promotes the reaction [[Lipopolysaccharides co-treated with Galactosamine] results in increased expression of HMOX1 mRNA]] (PMID 35691465)
- zinc protoporphyrin inhibits the reaction [8-oxoberberine promotes the reaction [[Lipopolysaccharides co-treated with Galactosamine] results in increased expression of HMOX1 protein]] (PMID 35691465)
- zinc protoporphyrin inhibits the reaction [Cisplatin results in increased expression of HMOX1 protein] (PMID 27815112)
- zinc protoporphyrin inhibits the reaction [Glucose deficiency promotes the reaction [Simvastatin results in increased expression of HMOX1 protein]] (PMID 17928392)
- zinc protoporphyrin inhibits the reaction [HMOX1 protein results in increased abundance of Superoxides] (PMID 18073186)
- zinc protoporphyrin inhibits the reaction [[Lipopolysaccharides co-treated with 2-(3-benzoyl)-4-hydroxy-1,1-dioxo-2H-1,2-benzothiazine-2-yl-1-phenylethanone] results in increased expression of HMOX1 mRNA] (PMID 27523796)
- zinc protoporphyrin inhibits the reaction [Lipopolysaccharides results in increased expression of HMOX1 protein] (PMID 24003391)
- zinc protoporphyrin inhibits the reaction [Resveratrol inhibits the reaction [Doxorubicin results in decreased expression of and results in decreased activity of HMOX1 protein]] (PMID 22763982)
- zinc protoporphyrin inhibits the reaction [[Simvastatin co-treated with Lipopolysaccharides] results in increased expression of HMOX1 protein] (PMID 21925249)
- zinc protoporphyrin inhibits the reaction [[sodium arsenite results in increased abundance of Arsenic] promotes the reaction [Lipopolysaccharides results in increased expression of HMOX1 protein]] (PMID 33049506)
- [zinc protoporphyrin results in increased expression of HMOX1 protein] inhibits the reaction [Lipopolysaccharides results in increased expression of NOS2 protein] (PMID 19376148)
- zinc protoporphyrin inhibits the reaction [2-(3-benzoyl)-4-hydroxy-1,1-dioxo-2H-1,2-benzothiazine-2-yl-1-phenylethanone inhibits the reaction [Lipopolysaccharides results in increased expression of HSD11B1 mRNA]] (PMID 27523796)
- zinc protoporphyrin inhibits the reaction [cobaltiprotoporphyrin inhibits the reaction [TNF protein results in increased expression of ICAM1 protein]] (PMID 19608869)
- zinc protoporphyrin inhibits the reaction [Lipopolysaccharides results in increased expression of ICAM1 mRNA] (PMID 33049506)
- zinc protoporphyrin promotes the reaction [[sodium arsenite results in increased abundance of Arsenic] inhibits the reaction [Lipopolysaccharides results in increased expression of IL12B mRNA]] (PMID 33049506)
- zinc protoporphyrin inhibits the reaction [2-(3-benzoyl)-4-hydroxy-1,1-dioxo-2H-1,2-benzothiazine-2-yl-1-phenylethanone inhibits the reaction [Lipopolysaccharides results in increased expression of IL1B mRNA]] (PMID 27523796)
- zinc protoporphyrin inhibits the reaction [8-oxoberberine inhibits the reaction [[Lipopolysaccharides co-treated with Galactosamine] results in increased expression of IL1B protein]] (PMID 35691465)
- zinc protoporphyrin inhibits the reaction [sesamol inhibits the reaction [Lipopolysaccharides results in increased secretion of IL1B protein]] (PMID 30261164)
- zinc protoporphyrin inhibits the reaction [[sodium arsenite results in increased abundance of Arsenic] inhibits the reaction [Lipopolysaccharides results in increased expression of IL23A mRNA]] (PMID 33049506)
- zinc protoporphyrin inhibits the reaction [[sodium arsenite results in increased abundance of Arsenic] inhibits the reaction [Lipopolysaccharides results in increased secretion of IL23A protein]] (PMID 33049506)
- zinc protoporphyrin inhibits the reaction [2-(3-benzoyl)-4-hydroxy-1,1-dioxo-2H-1,2-benzothiazine-2-yl-1-phenylethanone inhibits the reaction [Lipopolysaccharides results in increased expression of IL6 mRNA]] (PMID 27523796)
- zinc protoporphyrin inhibits the reaction [8-oxoberberine inhibits the reaction [[Lipopolysaccharides co-treated with Galactosamine] results in increased expression of IL6 protein]] (PMID 35691465)
- zinc protoporphyrin inhibits the reaction [manganese chloride promotes the reaction [lipopolysaccharide, Escherichia coli O111 B4 results in increased expression of IL6 protein]] (PMID 21963524)
- zinc protoporphyrin inhibits the reaction [sesamol inhibits the reaction [Lipopolysaccharides results in increased secretion of IL6 protein]] (PMID 30261164)
- zinc protoporphyrin inhibits the reaction [[sodium arsenite results in increased abundance of Arsenic] inhibits the reaction [Lipopolysaccharides results in increased expression of IL6 mRNA]] (PMID 33049506)
- zinc protoporphyrin inhibits the reaction [[sodium arsenite results in increased abundance of Arsenic] inhibits the reaction [Lipopolysaccharides results in increased secretion of IL6 protein]] (PMID 33049506)
- zinc protoporphyrin inhibits the reaction [2-(3-benzoyl)-4-hydroxy-1,1-dioxo-2H-1,2-benzothiazine-2-yl-1-phenylethanone inhibits the reaction [Lipopolysaccharides results in increased phosphorylation of MAPK1 protein]] (PMID 27523796)
- zinc protoporphyrin promotes the reaction [Lipopolysaccharides results in increased phosphorylation of MAPK1 protein] (PMID 19376148)
- zinc protoporphyrin promotes the reaction [lipoteichoic acid results in increased phosphorylation of MAPK1 protein] (PMID 19376148)
- zinc protoporphyrin promotes the reaction [Peptidoglycan results in increased phosphorylation of MAPK1 protein] (PMID 19376148)
- zinc protoporphyrin inhibits the reaction [2-(3-benzoyl)-4-hydroxy-1,1-dioxo-2H-1,2-benzothiazine-2-yl-1-phenylethanone inhibits the reaction [Lipopolysaccharides results in increased phosphorylation of MAPK3 protein]] (PMID 27523796)
- zinc protoporphyrin promotes the reaction [Lipopolysaccharides results in increased phosphorylation of MAPK3 protein] (PMID 19376148)
- zinc protoporphyrin promotes the reaction [lipoteichoic acid results in increased phosphorylation of MAPK3 protein] (PMID 19376148)
- zinc protoporphyrin promotes the reaction [Peptidoglycan results in increased phosphorylation of MAPK3 protein] (PMID 19376148)
- zinc protoporphyrin inhibits the reaction [fisetin results in decreased expression of MMP2 mRNA] (PMID 30076913)
- zinc protoporphyrin inhibits the reaction [fisetin results in decreased expression of MMP2 protein] (PMID 30076913)
- zinc protoporphyrin inhibits the reaction [fisetin results in decreased expression of MMP9 mRNA] (PMID 30076913)
- zinc protoporphyrin inhibits the reaction [fisetin results in decreased expression of MMP9 protein] (PMID 30076913)
- zinc protoporphyrin inhibits the reaction [Simvastatin inhibits the reaction [Lipopolysaccharides affects the localization of [RELA protein binds to NFKB1 protein]]] (PMID 21925249)
- zinc protoporphyrin inhibits the reaction [Simvastatin inhibits the reaction [Lipopolysaccharides results in increased degradation of NFKBIA protein]] (PMID 21925249)
- benzyloxycarbonylleucyl-leucyl-leucine aldehyde inhibits the reaction [zinc protoporphyrin inhibits the reaction [Lipopolysaccharides results in increased expression of NOS2 protein]] (PMID 19376148)
- benzyloxycarbonylleucyl-leucyl-leucine aldehyde inhibits the reaction [zinc protoporphyrin inhibits the reaction [lipoteichoic acid results in increased expression of NOS2 protein]] (PMID 19376148)
- benzyloxycarbonylleucyl-leucyl-leucine aldehyde inhibits the reaction [zinc protoporphyrin inhibits the reaction [Peptidoglycan results in increased expression of NOS2 protein]] (PMID 19376148)
- lactacystin inhibits the reaction [zinc protoporphyrin inhibits the reaction [Lipopolysaccharides results in increased expression of NOS2 protein]] (PMID 19376148)
- lactacystin inhibits the reaction [zinc protoporphyrin inhibits the reaction [lipoteichoic acid results in increased expression of NOS2 protein]] (PMID 19376148)
- lactacystin inhibits the reaction [zinc protoporphyrin inhibits the reaction [Peptidoglycan results in increased expression of NOS2 protein]] (PMID 19376148)
- pyrazolanthrone inhibits the reaction [zinc protoporphyrin inhibits the reaction [Lipopolysaccharides results in increased expression of NOS2 protein]] (PMID 19376148)
- pyrazolanthrone inhibits the reaction [zinc protoporphyrin inhibits the reaction [lipoteichoic acid results in increased expression of NOS2 protein]] (PMID 19376148)
- pyrazolanthrone inhibits the reaction [zinc protoporphyrin inhibits the reaction [Peptidoglycan results in increased expression of NOS2 protein]] (PMID 19376148)
- zinc protoporphyrin inhibits the reaction [Lipopolysaccharides results in increased expression of NOS2 protein] (PMID 19376148)
- zinc protoporphyrin inhibits the reaction [lipoteichoic acid results in increased expression of NOS2 protein] (PMID 19376148)
- zinc protoporphyrin inhibits the reaction [Peptidoglycan results in increased expression of NOS2 protein] (PMID 19376148)
- zinc protoporphyrin inhibits the reaction [Simvastatin inhibits the reaction [Lipopolysaccharides results in increased expression of NOS2 protein]] (PMID 21925249)
- zinc protoporphyrin inhibits the reaction [sesamol inhibits the reaction [Lipopolysaccharides results in increased expression of PTGS2 protein]] (PMID 30261164)
- zinc protoporphyrin promotes the reaction [Lipopolysaccharides results in increased expression of PTGS2 protein] (PMID 24003391)
- zinc protoporphyrin inhibits the reaction [2-(3-benzoyl)-4-hydroxy-1,1-dioxo-2H-1,2-benzothiazine-2-yl-1-phenylethanone inhibits the reaction [Lipopolysaccharides results in increased phosphorylation of RELA protein]] (PMID 27523796)
- zinc protoporphyrin inhibits the reaction [cobaltiprotoporphyrin inhibits the reaction [TNF protein results in increased phosphorylation of and results in increased localization of and results in increased activity of RELA protein]] (PMID 19608869)
- zinc protoporphyrin inhibits the reaction [Simvastatin inhibits the reaction [Lipopolysaccharides affects the localization of RELA protein modified form]] (PMID 21925249)
- zinc protoporphyrin inhibits the reaction [Nicotine results in increased phosphorylation of STAT3 protein] (PMID 24095726)
- zinc protoporphyrin inhibits the reaction [8-oxoberberine inhibits the reaction [[Lipopolysaccharides co-treated with Galactosamine] results in increased expression of TNF protein]] (PMID 35691465)
- zinc protoporphyrin inhibits the reaction [cobaltiprotoporphyrin inhibits the reaction [TNF protein results in increased expression of VCAM1 protein]] (PMID 19608869)
- zinc protoporphyrin inhibits the reaction [manganese chloride promotes the reaction [lipopolysaccharide, Escherichia coli O111 B4 results in increased expression of TNF protein]] (PMID 21963524)
- zinc protoporphyrin inhibits the reaction [Nicotine inhibits the reaction [Lipopolysaccharides results in increased expression of TNF mRNA]] (PMID 24095726)
- zinc protoporphyrin inhibits the reaction [sesamol inhibits the reaction [Lipopolysaccharides results in increased secretion of TNF protein]] (PMID 30261164)
- zinc protoporphyrin inhibits the reaction [Simvastatin inhibits the reaction [Lipopolysaccharides results in increased expression of TNF protein]] (PMID 21925249)
- zinc protoporphyrin inhibits the reaction [[sodium arsenite results in increased abundance of Arsenic] inhibits the reaction [Lipopolysaccharides results in increased expression of TNF mRNA]] (PMID 33049506)
- zinc protoporphyrin inhibits the reaction [[sodium arsenite results in increased abundance of Arsenic] inhibits the reaction [Lipopolysaccharides results in increased secretion of TNF protein]] (PMID 33049506)
- zinc protoporphyrin inhibits the reaction [Resveratrol inhibits the reaction [Doxorubicin results in increased expression of TRP53 protein]] (PMID 22763982)
- zinc protoporphyrin inhibits the reaction [cobaltiprotoporphyrin results in increased expression of ZFP36 mRNA] (PMID 24095726)
- zinc protoporphyrin inhibits the reaction [Hemin results in increased expression of ZFP36 mRNA] (PMID 24095726)
- zinc protoporphyrin inhibits the reaction [[Nicotine co-treated with Lipopolysaccharides] results in increased expression of ZFP36 mRNA] (PMID 24095726)
- zinc protoporphyrin inhibits the reaction [Nicotine results in increased expression of ZFP36 mRNA] (PMID 24095726)

Effects on cell and tissue processes:
- zinc protoporphyrin inhibits the reaction [Resveratrol inhibits the reaction [Doxorubicin results in increased apoptotic process]], in Myocytes, Cardiac (PMID 22763982)
- zinc protoporphyrin promotes the reaction [AGT protein modified form results in increased apoptotic process], in Cell Line, Transformed, Mesangial Cells (PMID 12606818)
- zinc protoporphyrin inhibits the reaction [sesamol inhibits the reaction [Lipopolysaccharides results in decreased ATP biosynthetic process]], in RAW 264.7 Cells (PMID 30261164)
- zinc protoporphyrin inhibits the reaction [sesamol inhibits the reaction [Lipopolysaccharides results in decreased ATP hydrolysis activity]], in RAW 264.7 Cells (PMID 30261164)
- zinc protoporphyrin inhibits the reaction [2-(3-benzoyl)-4-hydroxy-1,1-dioxo-2H-1,2-benzothiazine-2-yl-1-phenylethanone inhibits the reaction [Lipopolysaccharides results in increased cell death]], in Macrophages, Cell Line (PMID 27523796)
- zinc protoporphyrin inhibits the reaction [Carbenoxolone inhibits the reaction [Lipopolysaccharides results in increased cell death]], in Macrophages, Cell Line (PMID 27523796)
- zinc protoporphyrin inhibits the reaction [sesamol inhibits the reaction [Lipopolysaccharides results in decreased cell growth]], in RAW 264.7 Cells (PMID 30261164)
- zinc protoporphyrin promotes the reaction [T-2 Toxin results in decreased cell growth], in Brain, Cell Line, Tumor (PMID 29432840)
- zinc protoporphyrin inhibits the reaction [sesamol inhibits the reaction [Lipopolysaccharides results in increased cellular response to DNA damage stimulus]], in RAW 264.7 Cells (PMID 30261164)
- zinc protoporphyrin inhibits the reaction [sesamol inhibits the reaction [Lipopolysaccharides results in increased DNA-binding transcription factor activity]], in RAW 264.7 Cells (PMID 30261164)
- zinc protoporphyrin inhibits the reaction [8-oxoberberine inhibits the reaction [[Lipopolysaccharides co-treated with Galactosamine] results in increased glutathione metabolic process]], in Liver (PMID 35691465)
- zinc protoporphyrin inhibits the reaction [8-oxoberberine inhibits the reaction [[[Lipopolysaccharides co-treated with Galactosamine] results in increased glutathione metabolic process] which results in decreased abundance of Glutathione]], in Liver (PMID 35691465)
- zinc protoporphyrin inhibits the reaction [8-oxoberberine promotes the reaction [[Lipopolysaccharides co-treated with Galactosamine] results in increased hemoglobin metabolic process]], in Liver (PMID 35691465)
- zinc protoporphyrin inhibits the reaction [8-oxoberberine promotes the reaction [[[Lipopolysaccharides co-treated with Galactosamine] results in increased hemoglobin metabolic process] which results in increased abundance of Bilirubin]], in Liver (PMID 35691465)
- zinc protoporphyrin inhibits the reaction [8-oxoberberine promotes the reaction [[[Lipopolysaccharides co-treated with Galactosamine] results in increased hemoglobin metabolic process] which results in increased abundance of Carbon Monoxide]], in Liver (PMID 35691465)
- zinc protoporphyrin inhibits the reaction [sesamol inhibits the reaction [Lipopolysaccharides results in increased lipid catabolic process]], in RAW 264.7 Cells (PMID 30261164)
- zinc protoporphyrin inhibits the reaction [8-oxoberberine inhibits the reaction [[Lipopolysaccharides co-treated with Galactosamine] results in increased lipid oxidation]], in Liver (PMID 35691465)
- zinc protoporphyrin inhibits the reaction [8-oxoberberine inhibits the reaction [[[Lipopolysaccharides co-treated with Galactosamine] results in increased lipid oxidation] which results in increased abundance of Malondialdehyde]], in Liver (PMID 35691465)
- zinc protoporphyrin inhibits the reaction [sesamol inhibits the reaction [Lipopolysaccharides results in decreased NADH dehydrogenase (ubiquinone) activity]], in RAW 264.7 Cells (PMID 30261164)
- zinc protoporphyrin results in increased negative regulation of response to drug, in Liver (PMID 35691465)
- [zinc protoporphyrin results in increased negative regulation of response to drug] which results in decreased susceptibility to 8-oxoberberine, in Liver (PMID 35691465)
- zinc protoporphyrin inhibits the reaction [8-oxoberberine inhibits the reaction [[Lipopolysaccharides co-treated with Galactosamine] results in increased negative regulation of superoxide dismutase activity]], in Liver (PMID 35691465)
- zinc protoporphyrin inhibits the reaction [sesamol inhibits the reaction [Lipopolysaccharides results in increased nitric oxide biosynthetic process]], in RAW 264.7 Cells (PMID 30261164)
- zinc protoporphyrin inhibits the reaction [morroniside inhibits the reaction [[Lipopolysaccharides results in increased nitric oxide production involved in inflammatory response] which results in increased abundance of Nitric Oxide]], in RAW 264.7 Cells (PMID 34029560)
- zinc protoporphyrin inhibits the reaction [farrerol inhibits the reaction [tert-Butylhydroperoxide results in increased positive regulation of cell death]], in Macrophages, Cell Line (PMID 26111761)
- zinc protoporphyrin inhibits the reaction [morroniside inhibits the reaction [[Lipopolysaccharides results in increased positive regulation of cytokine production involved in inflammatory response] which results in increased secretion of IL1B protein]], in RAW 264.7 Cells (PMID 34029560)
- zinc protoporphyrin inhibits the reaction [morroniside inhibits the reaction [[Lipopolysaccharides results in increased positive regulation of cytokine production involved in inflammatory response] which results in increased secretion of TNF protein]], in RAW 264.7 Cells (PMID 34029560)
- zinc protoporphyrin inhibits the reaction [Cisplatin results in increased positive regulation of necrotic cell death], in Testis, Germ Cells (PMID 27815112)
- zinc protoporphyrin inhibits the reaction [5-hydroxy-3,6,7,8,3',4'-hexamethoxyflavone inhibits the reaction [Lipopolysaccharides results in increased positive regulation of nitric oxide biosynthetic process]], in Microglia, Cell Line (PMID 23542513)
- zinc protoporphyrin inhibits the reaction [morroniside inhibits the reaction [[Lipopolysaccharides results in increased production of molecular mediator involved in inflammatory response] which results in increased abundance of Dinoprostone]], in RAW 264.7 Cells (PMID 34029560)
- zinc protoporphyrin inhibits the reaction [sesamol inhibits the reaction [Lipopolysaccharides results in increased protein oxidation]], in RAW 264.7 Cells (PMID 30261164)
- zinc protoporphyrin inhibits the reaction [2-(3-benzoyl)-4-hydroxy-1,1-dioxo-2H-1,2-benzothiazine-2-yl-1-phenylethanone inhibits the reaction [Lipopolysaccharides results in increased reactive oxygen species biosynthetic process]], in Macrophages, Cell Line (PMID 27523796)
- zinc protoporphyrin inhibits the reaction [Carbenoxolone inhibits the reaction [Lipopolysaccharides results in increased reactive oxygen species biosynthetic process]], in Macrophages, Cell Line (PMID 27523796)
- zinc protoporphyrin inhibits the reaction [Geraniin inhibits the reaction [lipopolysaccharide, E coli O55-B5 results in increased reactive oxygen species biosynthetic process]], in Macrophages, Cell Line (PMID 27181634)
- zinc protoporphyrin inhibits the reaction [sesamol inhibits the reaction [Lipopolysaccharides affects regulation of mitochondrial membrane potential]], in RAW 264.7 Cells (PMID 30261164)
- zinc protoporphyrin inhibits the reaction [sesamol inhibits the reaction [Lipopolysaccharides results in increased release of cytochrome c from mitochondria]], in RAW 264.7 Cells (PMID 30261164)
- zinc protoporphyrin inhibits the reaction [sesamol inhibits the reaction [Lipopolysaccharides results in increased superoxide anion generation]], in RAW 264.7 Cells (PMID 30261164)
